4-amino-4-deoxy-alpha-L-arabinose undecaprenyl phosphate biosynthesis in Klebsiella pneumoniae subsp. pneumoniae (strain ATCC 700721 / MGH 78578)

Class: Glycolipid biosynthesis

Sub-pathway: 4-amino-4-deoxy-alpha-L-arabinose undecaprenyl phosphate from UDP-4-deoxy-4-formamido-beta-L-arabinose and undecaprenyl phosphate
Step 1 of 2: Undecaprenyl-phosphate 4-deoxy-4-formamido-L-arabinose transferase, gene arnC (KPN78578_38090), UniProt A6TF99, EC 2.4.2.53
  UDP-4-deoxy-4-formamido-beta-L-arabinose + di-trans,octa-cis-undecaprenyl phosphate = 4-deoxy-4-formamido-alpha-L-arabinopyranosyl di-trans,octa-cis-undecaprenyl phosphate + UDP [RHEA:27722]
  Location: Cell inner membrane; Multi-pass membrane protein
  Evidence for the pathway: by sequence model
Step 2 of 2: Probable 4-deoxy-4-formamido-L-arabinose-phosphoundecaprenol deformylase ArnD, gene arnD (KPN78578_38070), UniProt A6TF97, EC 3.5.1.n3
  4-deoxy-4-formamido-alpha-L-arabinopyranosyl di-trans,octa-cis-undecaprenyl phosphate + H2O = 4-amino-4-deoxy-alpha-L-arabinopyranosyl di-trans,octa-cis-undecaprenyl phosphate + formate [RHEA:27734]
  Evidence for the pathway: by sequence model
